Summary of protein and metabolites data at t = 8 h
Impacts of high ATP supply from chloroplasts and mitochondria on the leaf metabolism of Arabidopsis thaliana. Chao Liang, et al. Front Plant Sci. 2015;6:922. PMC4623399, FIGURE 6

Summary of protein and metabolites data at t = 8 h. Up-regulated proteins and metabolites in the OE line (vs WT) are indicated in red and down-regulated proteins and metabolites are indicated in green color. Undetected proteins and metabolites are indicated in black color. Proteins and metabolites without significant changes are shown in blue color. Under illumination, the abundances of some enzymes in the Calvin–Benson cycle, starch synthesis and sucrose synthesis were higher in the OE line, whereas the abundances of some enzymes in the glycolysis pathway and TCA cycle were lower or unaltered in the OE line. Regarding the respiratory complexes, some Complex I subunits exhibited lower protein abundances, but that of Complex II–V were generally unaltered.

Possible Homo sapiens genes, matched automatically to the figure's text: GAPDH, PDC, MDH2, C2
